Reaction: Indolepyruvate <-> CO2 + Indole-3-acetaldehyde (SABIO-RK)
Pathways: Metabolic pathways; Tryptophan metabolism
KEGG Reaction: R01974
MetaNetX Reaction: MNXR100837
Rhea Reaction: 18019
MetaCyc Reaction: 4.1.1.74-RXN

Enterobacter cloacae: indolepyruvate decarboxylase (EC 4.1.1.74), ipdC (P23234). Source: Studies on structure-function relationships of indolepyruvate decarboxylase from Enterobacter cloacae, a key enzyme of the indole acetic acid pathway (PMID 12752452).
  - Indolepyruvate => CO2 + Indole-3-acetaldehyde; rate law Michaelis-Menten; recombinant; pH 6.5, 30 °C; Km(Indolepyruvate) 2e-05 ± 1.3e-06 M, concentration(Indolepyruvate) 0 to 0.0005 M, kcat 3.9 ± 0.07 s^-1, kcat/Km(Indolepyruvate) 1.99e+05 M^-1 s^-1
Saccharomyces cerevisiae: indolepyruvate decarboxylase (EC 4.1.1.74). Source: Studies on structure-function relationships of indolepyruvate decarboxylase from Enterobacter cloacae, a key enzyme of the indole acetic acid pathway (PMID 12752452).
  - Indolepyruvate => Indole-3-acetaldehyde + CO2; rate law Substrate activation; pH 6.5, 30 °C; concentration(Indolepyruvate) 0 to 0.003 M, concentration(unknown compound) 0.09 mg/ml, kcat 3.81 ± 0.24 s^-1, S_half(Indolepyruvate) 0.0007 M